# PAQR3 (progestin and adipoQ receptor family member 3)

Organism: Homo sapiens
Source: PhosphoSitePlus regulatory sites

Modified sites with a known effect (1):
- T32 phosphorylation: PRGIRLYtYEQIPGS | function: intracellular localization; phosphorylation | process: autophagy, induced | note: punctiform distribution of PAQR3 upon glucose starvation, ;  PAQR3 T32- affects Beclin1 S93 phosphorylation | PMID 26834238

Protein type: Membrane protein, integral; Membrane protein, multi-pass; Receptor, misc.
UniProt: Q6TCH7
